MNXR177381: RXN-9038.c

Reaction: UDP + Soyasapogenol-E-Monoglucosides = UDP-alpha-D-glucose + soyasapogenol E
Not balanced or not checked.
Compounds:
- UDP (MNXM1102128; chebi:58223), C9H11N2O12P2, charge -3, SMILES O=C1C=CN([C@@H]2O[C@H](COP(=O)([O-])OP(=O)([O-])[O-])[C@@H](O)[C@H]2O)C(=O)N1
- Soyasapogenol-E-Monoglucosides (MNXM21810; seedM:cpd28186), C6H11O6*, charge 0, SMILES [*]OC1O[C@H](CO)[C@@H](O)[C@H](O)[C@H]1O
- UDP-alpha-D-glucose (MNXM1364019; chebi:58885), C15H22N2O17P2, charge -2, SMILES O=C1C=CN([C@@H]2O[C@H](COP(=O)([O-])OP(=O)([O-])O[C@H]3O[C@H](CO)[C@@H](O)[C@H](O)[C@H]3O)[C@@H](O)[C@H]2O)C(=O)N1
- soyasapogenol E (MNXM739133; chebi:62444), C30H48O3, charge 0, SMILES CC1(C)CC(=O)[C@]2(C)CC[C@]3(C)C(=CC[C@@H]4[C@@]5(C)CC[C@H](O)[C@](C)(CO)[C@@H]5CC[C@]43C)[C@@H]2C1
EC numbers: 2.4.1.-

The same reaction in each source database:
- ModelSEED rxn25321 (RXN-9038.c): Soyasapogenol E + UDP-GLUCOSE = UDP + Soyasapogenol-E-Monoglucosides
